RPL13AP20 (Homo sapiens): relations recorded in Comparative Toxicogenomics Database

RPL13AP20 is affected by 17beta-estradiol [PMID 23019147]; Lactic Acid [PMID 30851411]; aristolochic acid A [PMID 33212167]; cadmium atom [PMID 24376830]; chloropicrin [PMID 26352163]; cisplatin [PMID 27392435].